Pathway figure: Synthesis and Biological Evaluation of D-Ring-Modified Vitamin D Analogues
Paper: The Synthesis and Biological Evaluation of D-Ring-Modified Vitamin D Analogues. Fumihiro Kawagoe, et al. Biomolecules. 2021 Nov;11(11):1639. PMC8615411, SF1
Automatic matches of the figure's words to Homo sapiens gene names (unchecked): CYP24A1, CYP2R1, CYP27A1
Automatic matches of the figure's words to Mus musculus gene names (unchecked): Cyp24a1, oh, Cyp2r1, Cyp27a1, fa

Caption: (A) 7-Dehydrocholesterol isomerism to vitamin D3 via a two-step sequential pericyclic reaction and its activation pathway to 25(OH)D3 (1) and 1α,25(OH)2D3 (2). (B) Deactivation pathways of 1 and 2 to 26,23-lactone and calcitroic acid through (23S)-oxidation and (24R)-oxidation, respectively.
